sorting nexin-14
KEGG ortholog K17926
Symbol: SNX14

Diseases
- Autosomal recessive spinocerebellar ataxias (H01891)

Functional classification
- KEGG Orthology (KO) > Brite Hierarchies > Protein families: signaling and cellular processes > Domain-containing proteins not elsewhere classified
- Domain-containing proteins not elsewhere classified > Phox homology (PX) domain-containing proteins > Sorting nexins

Genes in model organisms
- Homo sapiens (human): SNX14
- Mus musculus (house mouse): Snx14
- Caenorhabditis elegans (nematode): snx-14
- Rattus norvegicus (rat): Snx14
- Danio rerio (zebrafish): snx14

Cross-references
- COG: COG5391
- TC: 3.A.34.1.1

References
- Carroll P et al. Sorting nexin-14, a gene expressed in motoneurons trapped by an in vitro preselection method. Dev Dyn 221:431-42 (2001) doi:10.1002/dvdy.1163
